plasminogen-like protein B
KEGG ortholog K25719
Symbol: PLGLB

## Genes in model organisms
- Homo sapiens (human): PLGLB2, PLGLB1
